Pathway: purine nucleoside salvage
Organism: Plasmodium knowlesi

Class: Purine metabolism

Member: Adenosine deaminase, gene ADA, UniProt A0A1Y3DYH2, EC 3.5.4.4, 3.5.4.31
  adenosine + H2O + H(+) = inosine + NH4(+) [RHEA:24408] PMID:19728741
  S-methyl-5'-thioadenosine + H2O + H(+) = S-methyl-5'-thioinosine + NH4(+) [RHEA:25025] PMID:19728741
  Cofactors: Zn(2+)
  Regulation: Inhibited by coformycin and methylthiocoformycin (MT-coformycin).
  Evidence for the pathway: curator inference (PMID:19728741)
